Equation: biotin + L-lysyl-[protein] + ATP = N(6)-biotinyl-L-lysyl-[protein] + AMP + diphosphate + H(+)
Left side:
- biotin [biotinate]: CHEBI:57586; formula C10H15N2O3S, charge -1; SMILES O=C([O-])CCCC[C@@H]1SC[C@@H]2NC(=O)N[C@@H]21
- L-lysyl-[protein]: GENERIC:9752; reactive part L-lysine residue (CHEBI:29969)
- ATP [ATP(4−)]: CHEBI:30616; formula C10H12N5O13P3, charge -4; SMILES Nc1ncnc2c1ncn2[C@@H]1O[C@H](COP(=O)([O-])OP(=O)([O-])OP(=O)([O-])[O-])[C@@H](O)[C@H]1O
Right side:
- N(6)-biotinyl-L-lysyl-[protein]: GENERIC:10505; reactive part N(6)-biotinyl-L-lysine residue (CHEBI:83144)
- AMP [adenosine 5'-monophosphate(2−)]: CHEBI:456215; formula C10H12N5O7P, charge -2; SMILES Nc1ncnc2c1ncn2[C@@H]1O[C@H](COP(=O)([O-])[O-])[C@@H](O)[C@H]1O
- diphosphate [diphosphate(3−)]: CHEBI:33019; formula HO7P2, charge -3; SMILES O=P([O-])([O-])OP(=O)([O-])O
- H(+) [hydron]: CHEBI:15378; formula H, charge 1; SMILES [H+]
Reaction SMILES (left to right): [H][C@]12CS[C@@H](CCCCC(=O)[O-])[C@@]1([H])NC(=O)N2.*N[C@@H](CCCC[NH3+])C(*)=O.NC1=NC=NC2=C1N=CN2[C@@H]1O[C@H](COP(=O)([O-])OP(=O)([O-])OP(=O)([O-])[O-])[C@@H](O)[C@H]1O>>*N[C@@H](CCCCNC(=O)CCCC[C@@H]1SC[C@]2([H])NC(=O)N[C@]12[H])C(*)=O.NC1=NC=NC2=C1N=CN2[C@@H]1O[C@H](COP(=O)([O-])[O-])[C@@H](O)[C@H]1O.O=P([O-])([O-])OP(=O)([O-])O.[H+]
Status: approved, chemically balanced.

Enzymes curated in Swiss-Prot (16 proteins, 16 organisms):
- Arabidopsis thaliana (Mouse-ear cress): HCS1 (Q9SL92; physiological direction left-to-right; experimental; PMID:18156294, PMID:9874227)
- Escherichia coli (strain K12): birA (P06709; experimental; PMID:6129246, PMID:8003500)
- Mycobacterium tuberculosis (strain ATCC 25618 / H37Rv): birA (I6YFP0; physiological direction left-to-right; experimental; PMID:18509457, PMID:24723382)
- Bacillus spizizenii (strain ATCC 23059 / NRRL B-14472 / W23) (Bacillus subtilis subsp. spizizenii): birA (E0U174; by sequence model)
- Bacillus subtilis (strain 168): birA (P0CI75; by sequence model)
- Haemophilus influenzae (strain ATCC 51907 / DSM 11121 / KW20 / Rd): birA (P46363; by sequence model)
- Homo sapiens (Human): HLCS (P50747; physiological direction left-to-right; curator inference; PMID:10590022, PMID:7753853)
- Methanocaldococcus jannaschii (strain ATCC 43067 / DSM 2661 / JAL-1 / JCM 10045 / NBRC 100440) (Methanococcus jannaschii): MJ1619 (Q59014)
- Mus musculus (Mouse): Hlcs (Q920N2; physiological direction left-to-right; by similarity)
- Neisseria gonorrhoeae (strain ATCC 700825 / FA 1090): birA/coaX (Q5F5C8)
- Neisseria meningitidis serogroup A / serotype 4A (strain DSM 15465 / Z2491): birA/coaX (Q9JWI7)
- Neisseria meningitidis serogroup B (strain ATCC BAA-335 / MC58): birA/coaX (Q9JXF1)
- Paracoccus denitrificans: birA (P29906)
- Saccharomyces cerevisiae (strain ATCC 204508 / S288c) (Baker's yeast): BPL1 (P48445)
- Salmonella typhimurium (strain LT2 / SGSC1412 / ATCC 700720): birA (P37416; by sequence model)
- Schizosaccharomyces pombe (strain 972 / ATCC 24843) (Fission yeast): bpl1 (O14353)

Literature: PMID:11353844, PMID:8631788, PMID:19385043, PMID:24723382, PMID:6129246, PMID:8003500, PMID:28268045

Enzyme classification: EC 6.3.4.15, biotin--[biotin carboxyl-carrier protein] ligase
Gene Ontology function: GO:0004077 biotin--[biotin carboxyl-carrier protein] ligase activity
Cross-references: EcoCyc BIOTINLIG-RXN; MetaCyc BIOTINLIG-RXN; KEGG R04562
Comment: Multi-step reaction: RHEA:31115 + RHEA:59732
Rhea entry RHEA:11756.
